Organism: Homo sapiens
Source: UniProt family, subfamily

Members (13):
1. SLC2A1, SLC2A10, SLC2A11, SLC2A12, SLC2A14, SLC2A2, SLC2A3, SLC2A4, SLC2A5, SLC2A6, SLC2A7, SLC2A8, SLC2A9

Category: Glucose transporter